MNXR194219: reaction in the MetaNetX namespace

Reaction: (9Z)-octadecenoate (MNXM1364393) + L-tryptophan (MNXM741553) = N-(9Z-octadecenoyl)-L-tryptophan (MNXM63930) + H2O (WATER)
Mass and charge balanced.
Compounds:
- (9Z)-octadecenoate (MNXM1364393; chebi:30823), C18H33O2, charge -1, SMILES CCCCCCCC/C=C\CCCCCCCC(=O)[O-]
- L-tryptophan (MNXM741553; chebi:57912), C11H12N2O2, charge 0, SMILES [NH3+][C@@H](CC1=CNC2=C1C=CC=C2)C(=O)[O-]
- N-(9Z-octadecenoyl)-L-tryptophan (MNXM63930; chebi:149733), C29H43N2O3, charge -1, SMILES CCCCCCCC/C=C\CCCCCCCC(=O)N[C@@H](CC1=CNC2=CC=CC=C12)C(=O)[O-]
- H2O (WATER; mnx:WATER), H2O, charge 0, SMILES [H]O[H]

The same reaction in each source database:
- Rhea 64176: N-(9Z-octadecenoyl)-L-tryptophan + H2O = L-tryptophan + (9Z)-octadecenoate
